Salb-GEM: Terpenoid backbone biosynthesis
Organism: Streptomyces albus J1074
3 reactions and 2 genes.
The model file names no subsystems; reactions are grouped by the subsystem or pathway that their identifiers have in BiGG, VMH, KEGG or MetaCyc, so a group may be only a fragment of its pathway.

reaction | equation | compartment | EC | gene rule | PMID
GGTT: geranylgeranyltranstransferase | Geranylgeranyl diphosphate + Isopentenyl diphosphate -> all-trans-Pentaprenyl diphosphate + Diphosphate | cytoplasm | 2.5.1.81 | XNR_3654 | -
PPTT: trans-pentaprenyltranstransferase | Isopentenyl diphosphate + all-trans-Pentaprenyl diphosphate -> all-trans-Hexaprenyl diphosphate + Diphosphate | cytoplasm | 2.5.1.- | XNR_3654 | -
HMGL: hydroxymethylglutaryl-CoA lyase | Hydroxymethylglutaryl-CoA -> Acetoacetate + Acetyl-CoA | cytoplasm | 4.1.3.4 | XNR_4210 | -

Genes: XNR_3654, XNR_4210